Pathway figure: Targeting CD47 for cancer immunotherapy
Paper: Targeting CD47 for cancer immunotherapy. Zhongxing Jiang, et al. J Hematol Oncol. 2021;14:180. PMC8557524, F3
Possible Homo sapiens genes, matched automatically to the figure's text: SIRPA, CD47, WAS
Possible Mus musculus genes, matched automatically to the figure's text: Sirpa, fc, Cd47, Was

Caption: Blockades to CD47-SIRPα signal pathway
